Pathway: L-valine biosynthesis
Organism: Methylocella silvestris (strain DSM 15510 / CIP 108128 / LMG 27833 / NCIMB 13906 / BL2)

Class: Amino-acid biosynthesis

Sub-pathway: L-valine from pyruvate
Step 2 of 4: Ketol-acid reductoisomerase (NADP(+)), gene ilvC (Msil_3011), UniProt B8EKP4, EC 1.1.1.86
  (2R)-2,3-dihydroxy-3-methylbutanoate + NADP(+) = (2S)-2-acetolactate + NADPH + H(+) [RHEA:22068]
  (2R,3R)-2,3-dihydroxy-3-methylpentanoate + NADP(+) = (S)-2-ethyl-2-hydroxy-3-oxobutanoate + NADPH + H(+) [RHEA:13493]
  Cofactors: Mg(2+)
  Function: Involved in the biosynthesis of branched-chain amino acids (BCAA). Catalyzes an alkyl-migration followed by a ketol-acid reduction of (S)-2-acetolactate (S2AL) to yield (R)-2,3-dihydroxy-isovalerate. In the isomerase reaction, S2AL is rearranged via a Mg-dependent methyl migration to produce 3-hydroxy-3-methyl-2-ketobutyrate (HMKB). In the reductase reaction, this 2-ketoacid undergoes a metal-dependent reduction by NADPH to yield (R)-2,3-dihydroxy-isovalerate.
  Evidence for the pathway: by sequence model
Step 3 of 4: Dihydroxy-acid dehydratase, gene ilvD (Msil_3234), UniProt B8EQC8, EC 4.2.1.9
  (2R)-2,3-dihydroxy-3-methylbutanoate => 3-methyl-2-oxobutanoate + H2O [RHEA:24809]
  (2R,3R)-2,3-dihydroxy-3-methylpentanoate => (S)-3-methyl-2-oxopentanoate + H2O [RHEA:27694]
  Cofactors: [2Fe-2S] cluster, Mg(2+)
  Function: Functions in the biosynthesis of branched-chain amino acids. Catalyzes the dehydration of (2R,3R)-2,3-dihydroxy-3-methylpentanoate (2,3-dihydroxy-3-methylvalerate) into 2-oxo-3-methylpentanoate (2-oxo-3-methylvalerate) and of (2R)-2,3-dihydroxy-3-methylbutanoate (2,3-dihydroxyisovalerate) into 2-oxo-3-methylbutanoate (2-oxoisovalerate), the penultimate precursor to L-isoleucine and L-valine, respectively.
  Evidence for the pathway: by sequence model
